levopimaric acid biosynthesis (MetaCyc pathway; reactions matched in BKMS-react)

1. geranylgeranyl diphosphate = (+)-copalyl diphosphate
   enzyme: copalyl diphosphate synthase (EC 5.5.1.12); ent-copalyl diphosphate synthase (EC 5.5.1.13) [Arabidopsis thaliana GA1]; syn-copalyl-diphosphate synthase (EC 5.5.1.14)
   note: subsequently R05092; natural substrates
   ids: KEGG R02068,R06298,R06312; MetaCyc 5.5.1.13-RXN,RXN-4861,RXN-8528; BRENDA BR40507,BR44349,BS386478
2. H+ + levopimaradiene + NADPH + dioxygen = levopimaradienol + NADP+ + H2O
   enzyme:  (EC 1.14.13)
   note: natural substrates
   ids: MetaCyc RXN-8515
3. levopimaradienol + reduced [NADPH-hemoprotein reductase] + dioxygen = levopiramadiene-diol + oxidized [NADPH-hemoprotein reductase] + H2O
   enzyme: no enzyme assigned
   note: natural substrates, generic, protein
   ids: MetaCyc RXN-8517
4. levopimaradienal + reduced [NADPH-hemoprotein reductase] + dioxygen = levopimarate + oxidized [NADPH-hemoprotein reductase] + H2O + H+
   enzyme: no enzyme assigned
   note: natural substrates, generic, protein
   ids: MetaCyc RXN-8518
5. (+)-copalyl diphosphate = abieta-8(14),12-diene + diphosphate
   enzyme: levopimaradiene synthase (EC 4.2.3.32)
   note: natural substrates
   ids: KEGG R06302; MetaCyc RXN-8511; BRENDA BR48892
6. levopiramadiene-diol = levopimaradienal + H2O
   enzyme: no enzyme assigned
   note: natural substrates
   ids: MetaCyc RXN-8516
Gene names in square brackets are Swiss-Prot proteins with that EC number.